Organism: Homo sapiens

Regulation collected from pathway and interaction resources:
hsa-miR-122a;hsa-miR-122 targets the mRNA of [this gene product] [miRTarBase; PMID 19296470]
Binding partners, no direction known: ARL15 [HPRD, SPIKE; PMID 16169070]; ASCC2 [HPRD, SPIKE; PMID 16169070]; CYB5R3 [HINT, HuRI, IntAct; PMID 33961781, 32296183]; EIF6 [HPRD, SPIKE; PMID 16169070]; NACA [HPRD, SPIKE; PMID 16169070]; NACA [HPRD, SPIKE; PMID 16169070]; NSF [HPRD, SPIKE; PMID 16169070]; RGS1 [HPRD, SPIKE; PMID 16169070]; SAT1 [HPRD, SPIKE; PMID 16169070]; TP53I3 [HPRD, SPIKE; PMID 16169070]; USP13 [HPRD, SPIKE; PMID 16169070]

Intercellular roles and location: intracellular, transmembrane

Target: FUNDC2
Identifier: Q9BWH2
Protein name: FUN14 domain-containing protein 2